Organism: Salmonella typhimurium (strain LT2 / SGSC1412 / ATCC 700720)

Sub-pathway: D-fructose 6-phosphate from N-acetylneuraminate
Step 1 of 5: N-acetylneuraminate lyase, gene nanA (STM3339), UniProt Q8ZLQ6, EC 4.1.3.3
  aceneuramate = aldehydo-N-acetyl-D-mannosamine + pyruvate [RHEA:23296]
  Location: Cytoplasm
  Function: Catalyzes the reversible aldol cleavage of N-acetylneuraminic acid (sialic acid; Neu5Ac) to form pyruvate and N-acetylmannosamine (ManNAc) via a Schiff base intermediate.
  Evidence for the pathway: by sequence model
Step 2 of 5: N-acetylmannosamine kinase, gene nanK (STM3336), UniProt Q8ZLQ8, EC 2.7.1.60
  an N-acyl-D-mannosamine + ATP = an N-acyl-D-mannosamine 6-phosphate + ADP + H(+) [RHEA:23832]
  Evidence for the pathway: by sequence model
Step 3 of 5: N-acetylmannosamine-6-phosphate 2-epimerase 1, gene nanE1 (STM1129), UniProt P60631, EC 5.1.3.9
  an N-acyl-D-mannosamine 6-phosphate => an N-acyl-D-glucosamine 6-phosphate [RHEA:23932]
  aldehydo-N-acetyl-D-mannosamine 6-phosphate => N-acetyl-D-glucosamine 6-phosphate [RHEA:25257]
  Evidence for the pathway: by sequence model
Step 3 of 5: N-acetylmannosamine-6-phosphate 2-epimerase 2, gene nanE2 (STM3337), UniProt Q8ZLQ7, EC 5.1.3.9
  an N-acyl-D-mannosamine 6-phosphate => an N-acyl-D-glucosamine 6-phosphate [RHEA:23932]
  aldehydo-N-acetyl-D-mannosamine 6-phosphate => N-acetyl-D-glucosamine 6-phosphate [RHEA:25257]
  Evidence for the pathway: by sequence model
Step 5 of 5: Glucosamine-6-phosphate deaminase, gene nagB (STM0684), UniProt Q8ZQX7, EC 3.5.99.6
  alpha-D-glucosamine 6-phosphate + H2O = beta-D-fructose 6-phosphate + NH4(+) [RHEA:12172]
  Regulation: Allosterically activated by N-acetylglucosamine 6-phosphate (GlcNAc6P).
  Function: Catalyzes the reversible isomerization-deamination of glucosamine 6-phosphate (GlcN6P) to form fructose 6-phosphate (Fru6P) and ammonium ion.
  Evidence for the pathway: by sequence model

Pathway: N-acetylneuraminate degradation (amino-sugar metabolism) in Salmonella typhimurium (strain LT2 / SGSC1412 / ATCC 700720).
